IFNA2: innate immunity interactions
Curated in InnateDB. Organism: Homo sapiens.

CREBBP interacts with IFNA2 (physical association; IFNA2 dna). chromatin immunoprecipitation assays, fibrosarcoma cell line, PMID 19349300
Complex of 3 interactors (physical association). x-ray crystallography, PMID 21854986
ELF4 interacts with IFNA2 (physical association; IFNA2 dna). chromatin immunoprecipitation assay, macrophage, macrophage, PMID 24185615
EP300 interacts with IFNA2 (physical association; IFNA2 dna). chromatin immunoprecipitation assays, fibrosarcoma cell line, PMID 19349300
IFNA2 interacts with IRF3 (physical association; IFNA2 dna). chromatin immunoprecipitation assays, fibrosarcoma cell line, PMID 19349300; affinity chromatography technology, epithelial cell, cervical cancer cell line, PMID 11473119
IFNA2 physically interacts with IFNAR2 (physical interaction). surface plasmon resonance, PMID 10984492; x-ray crystallography, PMID 21854986; pull down, PMID 10339405
IFNAR2 interacts with IFNA2 (physical association). biochemical, PMID 10395669; nuclear magnetic resonance, PMID 17001036; solid phase assay, PMID 18027911; surface plasmon resonance, PMID 18027911; cross-linking study, PMID 10339405
IRF1 interacts with IFNA2 (physical association; IFNA2 dna). affinity chromatography technology, epithelial cell, cervical cancer cell line, PMID 11473119
IRF7 interacts with IFNA2 (physical association; IFNA2 dna). electrophoretic mobility shift assay, kidney cell line, PMID 10938111; affinity chromatography technology, epithelial cell, cervical cancer cell line, PMID 11473119
IRF7 interacts with IFNA2 (physical association; IRF7 dna, IFNA2 dna). electrophoretic mobility shift assay, kidney cell line, PMID 10938111; affinity chromatography technology, epithelial cell, cervical cancer cell line, PMID 11473119
IRF7 interacts with IFNA2 (transcriptional regulation; IFNA2 dna). chromatin immunoprecipitation assays, fibrosarcoma cell line, PMID 19349300